Organism: Homo sapiens
Modification: phosphorylation

Substrates and sites (the sources may list a subunit or partner of the modifying enzyme):
- EZR: Thr567 [PhosphoSite]
- HTT: Thr3 [PhosphoSite]; Ser13 [PhosphoSite]
- LATS1: Thr1079 [PhosphoSite]
- MAP3K11: Thr738 [PhosphoSite, SIGNOR; PMID 34511598]
- MSN: Thr558 [PhosphoSite]
- NR3C1: Thr519 [PhosphoSite]; Thr562 [PhosphoSite]
- PIK3CA: Thr1061 [SIGNOR; PMID 38060450]
- RDX: Thr564 [PhosphoSite]
- SMAD1: Thr322 [PhosphoSite, SIGNOR; PMID 21690388]
- TRAF2: Ser35 [REACH, SIGNOR, Sparser; PMID 25098764, 27800153]

Enzyme: MAP4K4
Protein name: Mitogen-activated protein kinase kinase kinase kinase 4